Text mining of the figure suggests these Homo sapiens genes: INS, SON, ATR, RHO, PXN, VCL, GSN, VASP, FYN, CRK, SHE

Caption: (a) By KEGG pathway enrichment analysis, ANXA2 upregulated filopodia pathway, resulting in cell metastasis. Microfilament is one component of cytoskeleton; it is mainly composed of actin. ANXA2 upregulated regulation of actin cytoskeleton pathway and led to the rise of cell deformability. (b) By KEGG pathway enrichment analysis, ANXA2 upregulated focal adhesion pathway, resulting in cell motility, proliferation and survival.
Paper: ANXA2 Silencing Inhibits Proliferation, Invasion, and Migration in Gastric Cancer Cells. Rui Xie, et al. J Oncol. 2019;2019:4035460. PMC6521490, F3
Pathway figure: By KEGG pathway enrichment analysis, ANXA2 upregulated filopodia pathway, resulting in cell metastasis
